Olfr1269 (MGI:MGI:3031103)
GO-CAM causal activity model. Organism: Mus musculus.

Annotated activities:
- Or4x6 acts causally upstream of or within sensory perception of smell [PMID 14611657]
- Or4x6 acts causally upstream of or within G protein-coupled receptor signaling pathway [PMID 14611657]
- Or4x6 has olfactory receptor activity [PMID 14611657]
Other statements:
- Or4x6 (located in membrane) [PMID 14611657]